MNXR101342: Maleate cis trans isomerase

Reaction: maleate (MNXM1239) = fumarate (MNXM737340)
Mass and charge balanced.
EC numbers: 5.2.1.1 (maleate isomerase)

The same reaction in each source database:
- BiGG MALEI (Maleate cis trans isomerase): Fumarate = Maleate
- KEGG R01087 (maleate cis-trans-isomerase): Maleic acid <=> Fumarate
- MetaCyc MALEATE-ISOMERASE-RXN: maleate <=> fumarate
- Rhea 13169: maleate = fumarate
- ModelSEED rxn00803 (Maleate cis-trans-isomerase; R01087; maleate cis-trans-isomerase; maleate isomerase): Maleate = Fumarate
